RHEA:76079: L-sepiapterin(out) + a dicarboxylate(in) = L-sepiapterin(in) + a dicarboxylate(out)

Left side:
- L-sepiapterin (outside): CHEBI:194527; formula C9H11N5O3, charge 0; SMILES C[C@H](O)C(=O)C1=Nc2c(nc(N)[nH]c2=O)NC1
- a dicarboxylate [dicarboxylic acid dianion] (inside): CHEBI:28965; formula C2O4R, charge -2; SMILES O=C([O-])*C(=O)[O-]
Right side:
- L-sepiapterin (inside): CHEBI:194527; formula C9H11N5O3, charge 0; SMILES C[C@H](O)C(=O)C1=Nc2c(nc(N)[nH]c2=O)NC1
- a dicarboxylate [dicarboxylic acid dianion] (outside): CHEBI:28965; formula C2O4R, charge -2; SMILES O=C([O-])*C(=O)[O-]
Reaction SMILES (left to right): C[C@H](O)C(=O)C1=NC2=C(N=C(N)NC2=O)NC1.O=C([O-])*C(=O)[O-]>>C[C@H](O)C(=O)C1=NC2=C(N=C(N)NC2=O)NC1.O=C([O-])*C(=O)[O-]
Status: approved, transport across a membrane, chemically balanced.

Enzymes curated in Swiss-Prot (14 proteins, 8 organisms):
- Homo sapiens (Human): SLC22A6, Solute carrier family 22 member 6 (Q4U2R8; experimental; PMID:28534121); SLC22A8, Organic anion transporter 3 (Q8TCC7; experimental; PMID:28534121)
- Bos taurus (Bovine): SLC22A6, Solute carrier family 22 member 6 (Q864Z3; by similarity)
- Macaca fascicularis (Crab-eating macaque) (Cynomolgus monkey): SLC22A8, Organic anion transporter 3 (Q4W8A2; by similarity); SLC22A6, Solute carrier family 22 member 6 (Q4W8A3; by similarity)
- Mus musculus (Mouse): Slc22a8, Organic anion transporter 3 (O88909; by similarity); Slc22a6, Solute carrier family 22 member 6 (Q8VC69; by similarity)
- Oryctolagus cuniculus (Rabbit): SLC22A8, Organic anion transporter 3 (Q8HY24; by similarity); SLC22A6, Solute carrier family 22 member 6 (Q9TSY7; by similarity)
- Pongo abelii (Sumatran orangutan) (Pongo pygmaeus abelii): SLC22A8, Organic anion transporter 3 (Q5R9C4; by similarity)
- Rattus norvegicus (Rat): Slc22a6, Solute carrier family 22 member 6 (O35956; by similarity); Slc22a8, Organic anion transporter 3 (Q9R1U7; by similarity)
- Sus scrofa (Pig): SLC22A8, Organic anion transporter 3 (Q70BM6; by similarity); SLC22A6, Solute carrier family 22 member 6 (Q8MK48; by similarity)

Literature: PMID:28534121
